ANKLE1 (Homo sapiens): relations recorded in Comparative Toxicogenomics Database
Pathway Commons computed the links between genes from records about chemicals. Many just mean that two genes share a chemical or a treatment in the cited papers.

ANKLE1 has its expression controlled by NOG [PMID 27188386].
ANKLE1 is affected by 4,4'-sulfonyldiphenol [PMID 31601247]; arsenite(3-) [PMID 23974009]; benzo[a]pyrene [PMID 27901495]; diazinon [PMID 22964155]; dorsomorphin [PMID 27188386]; entinostat [PMID 26272509, 27188386]; leflunomide [PMID 28988120]; phenylmercury acetate [PMID 26272509, 27188386]; trichostatin A [PMID 24935251]; tris(2-butoxyethyl) phosphate [PMID 29024780]; valproic acid [PMID 24935251, 29154799].